Ffar1, free fatty acid receptor 1 (Rattus norvegicus)
=====================================================

Lipid-related gene in the LIPID MAPS Proteome Database (LMP012990). Gene ID 266607. UniProt Q8K3T4.

Synonyms: Gpr40;
Alternate names: free fatty acid receptor 1; G protein-coupled receptor 40; G-protein coupled receptor 40;
Map Location: 1q21
Summary: orphan G-protein coupled receptor family that is activated by medium and long chain fatty acids; may mediate physiological changes in pancreatic islets [RGD, Feb 2006]
Function: G-protein coupled receptor for medium and long chain saturated and unsaturated fatty acids that plays an important role in glucose homeostasis. Fatty acid binding increases glucose- stimulated insulin secretion, and may also enhance the secretion of glucagon-like peptide 1 (GLP-1). May also play a role in bone homeostasis; receptor signaling activates pathways that inhibit osteoclast differentiation. Ligand binding leads to a conformation change that triggers signaling via G-proteins that activate phospholipase C, leading to an increase of the intracellular calcium concentration. Seems to act through a G(q) and G(i)- mediated pathway. {ECO:0000250 UniProtKB:O14842, ECO:0000250 UniProtKB:Q76JU9}.
Similarity: Belongs to the G-protein coupled receptor 1 family
Subcellular Location: Cell membrane ; Multi-pass membrane protein .
Tissue Specificity: Expressed abundantly in pancreatic beta cells
KEGG pathways: Insulin secretion
GO function: fatty acid binding (IDA); G-protein coupled receptor activity (IEA)
GO process: G-protein coupled receptor signaling pathway (IDA); positive regulation of calcium ion transport into cytosol (IMP); positive regulation of insulin secretion (IMP)
GO component: integral component of membrane (IEA); plasma membrane (IEA)
Domains: G protein-coupled receptor 40-related receptor; G protein-coupled receptor, rhodopsin-like; GPCR, rhodopsin-like, 7TM; GPR40 receptor fatty acid